Relations of Homo sapiens EDF1 in Comparative Toxicogenomics Database, through Pathway Commons

EDF1 is affected by Aflatoxin B2 alpha [PMID 30157460]; Arsenic [PMID 25304211]; FR900359 [PMID 37730182]; N(alpha)-methyl-L-tryptophan [PMID 31054353]; Selenium [PMID 19244175]; Vitamin E [PMID 19244175]; benzo[e]pyrene [PMID 30157460]; bisphenol A [PMID 21786754, 25047013, 30903817, 31601247, 33296240, 35598803 and 1 more]; cobalt dichloride [PMID 19376846]; cyclosporin A [PMID 20106945]; diazinon [PMID 22964155]; doxorubicin [PMID 29803840]; fulvestrant [PMID 31601247]; ivermectin [PMID 32959892]; methapyrilene [PMID 30157460]; ribonucleotide.